Testosterone
Channa striata, Comparative Toxicogenomics Database, MeSH D013739

Effects on cell and tissue processes:
- [bisphenol S affects testosterone biosynthetic process] which results in decreased abundance of Testosterone, in Blood (PMID 39178970)
